Curated chemical-gene interactions, Comparative Toxicogenomics Database
Organism: Danio rerio

The compound results in decreased expression of mRNA:
- cebpa, fabp4a, fabp4b, pparg, srebf1, srebf2 (PMID 24560969)

Effects on cell and tissue processes:
- the compound results in decreased cellular lipid metabolic process (PMID 24560969)
- the compound results in increased negative regulation of triglyceride biosynthetic process (PMID 24560969)

Compound: baicalein (MeSH C006680)
